Organism: Aliivibrio salmonicida (strain LFI1238) (Vibrio salmonicida (strain LFI1238))

Sub-pathway: AMP from ADP
Step 1 of 1: Adenylate kinase, gene adk (VSAL_I0815), UniProt B6EHK0, EC 2.7.4.3
  AMP + ATP = 2 ADP [RHEA:12973]
  Location: Cytoplasm
  Function: Catalyzes the reversible transfer of the terminal phosphate group between ATP and AMP. Plays an important role in cellular energy homeostasis and in adenine nucleotide metabolism.
  Evidence for the pathway: by sequence model

Sub-pathway: AMP from adenine
Step 1 of 1: Adenine phosphoribosyltransferase, gene apt (VSAL_I1084), UniProt B6EJ41, EC 2.4.2.7
  AMP + diphosphate = 5-phospho-alpha-D-ribose 1-diphosphate + adenine [RHEA:16609]
  Location: Cytoplasm
  Evidence for the pathway: by sequence model

Pathway: AMP biosynthesis via salvage pathway (purine metabolism) in Aliivibrio salmonicida (strain LFI1238) (Vibrio salmonicida (strain LFI1238)).
